Caption: The proposed pathway for protein catabolism-directed biofuel production in Clostridium sticklandii DSM 519. We proposed this pathway based on the metabolic reactions collected from the MetaCyc database for amino acid catabolism associated acetate, n-butanol, n-butyric acid, ethanol and hydrogen production. Enzyme commission was assigned according to the Kyoto Encyclopedia of Genes and Genomes database entries. Pyruvate was considered as a main metabolic precursor for the synthesis of organic solvents and organic acids in the proposed pathway. Ethanol is simply produced from acetaldehyde by alcohol dehydrogenase. Butanoyl-coA is a key metabolic switch to synthesis either n-butanol or n-butyric acid. Stickland reactions are a great concern of interest for amino acid catabolism by C. sticklandii. It has a separate pathway for lysine catabolism that directs n-butanol and n-butyric acid production. Hydrogen production is coupled with formate metabolism which may be directed by accumulation of pyruvate in the cytoplasm.
Paper: Amino acid catabolism-directed biofuel production in Clostridium sticklandii: An insight into model-driven systems engineering. C Sangavai, et al. Biotechnol Rep (Amst). 2017 Dec;16:32-43. PMC5686429, F5
Pathway figure: The proposed pathway for protein catabolism-directed biofuel production in Clostridium sticklandii DSM 519
